Organism: Yersinia pestis (strain Pestoides F)

Sub-pathway: L-glutamate and succinate from L-arginine
Step 1 of 5: Arginine N-succinyltransferase, gene astA (YPDSF_1160), UniProt A4TJU6, EC 2.3.1.109
  succinyl-CoA + L-arginine = N(2)-succinyl-L-arginine + CoA + H(+) [RHEA:15185]
  Evidence for the pathway: by sequence model
Step 2 of 5: N-succinylarginine dihydrolase, gene astB (YPDSF_1158), UniProt A4TJU4, EC 3.5.3.23
  N(2)-succinyl-L-arginine + 2 H2O + 2 H(+) = N(2)-succinyl-L-ornithine + 2 NH4(+) + CO2 [RHEA:19533]
  Evidence for the pathway: by sequence model
Step 4 of 5: N-succinylglutamate 5-semialdehyde dehydrogenase, gene astD (YPDSF_1159), UniProt A4TJU5, EC 1.2.1.71
  N-succinyl-L-glutamate 5-semialdehyde + NAD(+) + H2O = N-succinyl-L-glutamate + NADH + 2 H(+) [RHEA:10812]
  Evidence for the pathway: by sequence model
Step 5 of 5: Succinylglutamate desuccinylase, gene astE (YPDSF_1157), UniProt A4TJU3, EC 3.5.1.96
  N-succinyl-L-glutamate + H2O = L-glutamate + succinate [RHEA:15169]
  Cofactors: Zn(2+)
  Evidence for the pathway: by sequence model

Pathway: L-arginine degradation via AST pathway (amino-acid degradation) in Yersinia pestis (strain Pestoides F).
